Biosynthesis by NRPS proteins in insects and vertebrates
The biosynthetic diversity of the animal world. Joshua P. Torres, et al. J Biol Chem. 2019 Nov 15;294(46):17684-17692. PMC6873205, Figure 6

Biosynthesis by NRPS proteins in insects and vertebrates. A, single-module NRPS proteins Ebony and ACSF-U26 contain A and CP domains typical of NRPS biosynthesis. However, their C termini encode for AANAT or PQQ domains in place of the usual C domain found in NRPS modules. B, nemamides are biosynthesized by a PKS-NRPS hybrid in nematodes. PKS-1 is a multimodular PKS-NRPS megaenzyme, whereas NRPS-1 is a two-module NRPS. The NRPS modules in this pathway have the common A-CP-C architecture.
